RHEA:75655: (9Z)-octadecenoate + O2 = (8R)-hydroperoxy-(9Z)-octadecenoate

Left side:
- (9Z)-octadecenoate [oleate]: CHEBI:30823; formula C18H33O2, charge -1; SMILES CCCCCCCC/C=C\CCCCCCCC(=O)[O-]
- O2 [dioxygen]: CHEBI:15379; formula O2, charge 0; SMILES O=O
Right side:
- (8R)-hydroperoxy-(9Z)-octadecenoate [8(R)-HPOME(1−)]: CHEBI:194403; formula C18H33O4, charge -1; SMILES CCCCCCCC/C=C\[C@@H](CCCCCCC(=O)[O-])OO
Reaction SMILES (left to right): CCCCCCCC/C=C\CCCCCCCC(=O)[O-].O=O>>CCCCCCCC/C=C\[C@@H](CCCCCCC(=O)[O-])OO
Status: approved, chemically balanced.

Enzymes curated in Swiss-Prot (2 proteins, 2 organisms):
- Fusarium oxysporum (strain Fo5176) (Fusarium vascular wilt): FOXB_03425, Bifunctional dioxygenase (DOX)-epoxy alcohol synthase (EAS) (F9FAJ9; physiological direction left-to-right; experimental; PMID:25121983)
- Pyricularia oryzae (strain 70-15 / ATCC MYA-4617 / FGSC 8958) (Rice blast fungus) (Magnaporthe oryzae): MGG_10859, Bifunctional dioxygenase (DOX)-epoxy alcohol synthase (EAS) (G4N2X9; physiological direction left-to-right; experimental; PMID:25121983)

Literature: PMID:26438098, PMID:25121983
